Reaction: NADH (MNXM10) + acryloyl-CoA (MNXM1364005) + a reduced electron-transfer flavoprotein (MNXM2229) = propanoyl-CoA (MNXM1364266) + an oxidized electron-transfer flavoprotein (MNXM53428) + NAD(+) (MNXM8)
Not balanced or not checked.
Compounds:
- NADH (MNXM10; chebi:57945), C21H27N7O14P2, charge -2, SMILES NC(=O)C1=CN([C@@H]2O[C@H](COP(=O)([O-])OP(=O)([O-])OC[C@H]3O[C@@H](N4C=NC5=C4N=CN=C5N)[C@H](O)[C@@H]3O)[C@@H](O)[C@H]2O)C=CC1
- acryloyl-CoA (MNXM1364005; chebi:57367), C24H34N7O17P3S, charge -4, SMILES C=CC(=O)SCCNC(=O)CCNC(=O)[C@H](O)C(C)(C)COP(=O)([O-])OP(=O)([O-])OC[C@H]1O[C@@H](N2C=NC3=C2N=CN=C3N)[C@H](O)[C@@H]1OP(=O)([O-])[O-]
- a reduced electron-transfer flavoprotein (MNXM2229; metacycM:ETF-Reduced), C13H13N4O2*, charge 0, SMILES [*]CN1C2=C(C=C(C)C(C)=C2)NC2=C1NC(=O)NC2=O
- propanoyl-CoA (MNXM1364266; chebi:57392), C24H36N7O17P3S, charge -4, SMILES CCC(=O)SCCNC(=O)CCNC(=O)[C@H](O)C(C)(C)COP(=O)([O-])OP(=O)([O-])OC[C@H]1O[C@@H](N2C=NC3=C2N=CN=C3N)[C@H](O)[C@@H]1OP(=O)([O-])[O-]
- an oxidized electron-transfer flavoprotein (MNXM53428; metacycM:ETF-Oxidized), C13H10N4O2*, charge -1, SMILES [*]CN1C2=CC(C)=C(C)C=C2N=C2C(=O)[N-]C(=O)N=C21
- NAD(+) (MNXM8; chebi:57540), C21H26N7O14P2, charge -1, SMILES NC(=O)C1=CC=C[N+]([C@@H]2O[C@H](COP(=O)([O-])OP(=O)([O-])OC[C@H]3O[C@@H](N4C=NC5=C4N=CN=C5N)[C@H](O)[C@@H]3O)[C@@H](O)[C@H]2O)=C1

The same reaction in each source database:
- ModelSEED: NAD + 2 H+ + Propionyl-CoA + ETF-Oxidized = NADH + Acrylyl-CoA + ETF-Reduced
- ModelSEED: NADH + Acrylyl-CoA + ETF-REDUCED = NAD + Propionyl-CoA + ETF-OXIDIZED

Names: RXN-8568.c; RXN-8568.m; RXN-8568.e; RXN-8568.n; RXN-8568.x
EC numbers: 1.3.8.-; 1.3.99.3 (Transferred entry: 1.3.8.7, 1.3.8.8 and 1.3.8.9)
Source identifiers: ModelSEED rxn25007, ModelSEED rxn28403, ModelSEED rxn38455, ModelSEED rxn38456, ModelSEED rxn38457
MetaNetX MNXR177261
